Organism: Homo sapiens
Source: CollecTRI2
Regulator class: candidate transcription cofactor
Content: signed links from curated resources and from text mining of abstracts (ExTRI2); counts in brackets are statements of an increase or a decrease

Activated targets (19):
- BRCA1 (BRCA1 DNA repair associated): ExTRI2 (2 up, 0 down); PMID 16707425, 35570548
- BRCA2 (BRCA2 DNA repair associated): ExTRI2; PMID 35570548
- CASP1 (caspase 1): ExTRI2 (2 up, 0 down); PMID 35570548, 33979701
- HSP90AA1 (heat shock protein 90 alpha family class A member 1): ExTRI2; PMID 35570548
- IL1B (interleukin 1 beta): ExTRI2 (2 up, 0 down); PMID 31787240, 33979701
- MAPK1 (mitogen-activated protein kinase 1): ExTRI2; PMID 17143545
- MBP (myelin basic protein): ExTRI2; PMID 31184779
- MMP2 (matrix metallopeptidase 2): ExTRI2; PMID 30272359
- MMP9 (matrix metallopeptidase 9): ExTRI2; PMID 30272359
- NEK7 (NIMA related kinase 7): ExTRI2; PMID 35570548
- NLRP3 (NLR family pyrin domain containing 3): ExTRI2 (3 up, 1 down); PMID 37361896, 23246432, 31787240, 34874278
- NLRP6 (NLR family pyrin domain containing 6): ExTRI2 (2 up, 0 down); PMID 33979701
- PLP1 (proteolipid protein 1): ExTRI2; PMID 31184779
- RAD51 (RAD51 recombinase): ExTRI2; PMID 35570548
- SNAI1 (snail family transcriptional repressor 1): ExTRI2; PMID 30272359
- SNAI2 (snail family transcriptional repressor 2): ExTRI2; PMID 30272359
- SUGT1 (SGT1 assembly cochaperone of MIS12 kinetochore complex): ExTRI2; PMID 35570548
- TOPBP1 (DNA topoisomerase II binding protein 1): ExTRI2; PMID 35570548
- VIM (vimentin): ExTRI2; PMID 30272359

Repressed targets (4):
- IFNAR1 (interferon alpha and beta receptor subunit 1): ExTRI2; PMID 33857816
- CTNNB1 (catenin beta 1): ExTRI2; PMID 30834083
- CDH1 (cadherin 1): ExTRI2; PMID 30272359
- TRAF2 (TNF receptor associated factor 2): ExTRI2; PMID 34604222

Targets with no sign in the literature, given a positive sign by the database's default rules (3):
- AKT1 (AKT serine/threonine kinase 1): ExTRI2; PMID 33295056
- TAT (tyrosine aminotransferase): ExTRI2; PMID 29791506
- CMC4 (C-X9-C motif containing 4): ExTRI2; PMID 8247530

Regulator: BRCC3 (BRCA1/BRCA2-containing complex subunit 3)
